stearate biosynthesis III (fungi)
GO-CAM causal activity model. Organism: Saccharomyces cerevisiae S288C.

Activities:
1. 3-oxoacyl-[acyl-carrier-protein] synthase activity, enabled by CEM1 [GO_REF:0000123]
   hydron + palmitoyl-[acyl-carrier protein] => 3-Oxostearoyl-[acp] + carbon dioxide [GO_REF:0000123]
   occurs in: cytosol [GO_REF:0000123]
   part of: fatty acid biosynthetic process [GO_REF:0000123]
2. 3-oxoacyl-[acyl-carrier-protein] synthase activity, enabled by FAS2 [GO_REF:0000123]
   palmitoyl-[acyl-carrier protein] + hydron => 3-Oxostearoyl-[acp] + carbon dioxide [GO_REF:0000123]
   occurs in: cytosol [GO_REF:0000123]
   part of: fatty acid biosynthetic process [GO_REF:0000123]
3. 3-oxoacyl-[acyl-carrier-protein] reductase (NADPH) activity, enabled by OAR1 [GO_REF:0000123]
   3-Oxostearoyl-[acp] + hydron + NADPH(4-) => O-[S-(3R)-hydroxyoctadecanoylpantetheine-4'-phosphoryl]serine(1-) residue + NADP(3-) [GO_REF:0000123]
   occurs in: cytosol [GO_REF:0000123]
   part of: fatty acid biosynthetic process [GO_REF:0000123]
4. 3-oxoacyl-[acyl-carrier-protein] reductase (NADPH) activity, enabled by FAS2 [GO_REF:0000123]
   3-Oxostearoyl-[acp] + hydron + NADPH(4-) => NADP(3-) + O-[S-(3R)-hydroxyoctadecanoylpantetheine-4'-phosphoryl]serine(1-) residue [GO_REF:0000123]
   occurs in: cytosol [GO_REF:0000123]
   part of: fatty acid biosynthetic process [GO_REF:0000123]
5. (3R)-hydroxyacyl-[acyl-carrier-protein] dehydratase activity, enabled by FAS1 [GO_REF:0000123]
   O-[S-(3R)-hydroxyoctadecanoylpantetheine-4'-phosphoryl]serine(1-) residue => water + (2E)-Octadecenoyl-[acp] [GO_REF:0000123]
   occurs in: cytosol [GO_REF:0000123]
   part of: fatty acid biosynthetic process [GO_REF:0000123]
6. enoyl-[acyl-carrier-protein] reductase (NADPH) activity, enabled by FAS1 [GO_REF:0000123]
   hydron + NADPH(4-) + (2E)-Octadecenoyl-[acp] => NADP(3-) + O-(S-octadecanoylpantetheine-4'-phosphoryl)serine(1-) residue [GO_REF:0000123]
   occurs in: cytosol [GO_REF:0000123]
   part of: fatty acid biosynthetic process [GO_REF:0000123]
7. fatty-acyl-CoA synthase activity, enabled by FAS1 [GO_REF:0000123]
   coenzyme A(4-) + O-(S-octadecanoylpantetheine-4'-phosphoryl)serine(1-) residue => holo-[acyl-carrier protein] + stearoyl-CoA(4-) [GO_REF:0000123]
   occurs in: cytosol [GO_REF:0000123]
   part of: fatty acid biosynthetic process [GO_REF:0000123]
8. fatty acyl-CoA hydrolase activity, enabled by TES1 [GO_REF:0000123]
   water + stearoyl-CoA(4-) => hydron + octadecanoate + coenzyme A(4-) [GO_REF:0000123]
   occurs in: cytosol [GO_REF:0000123]
   part of: fatty acid biosynthetic process [GO_REF:0000123]

Gene products: CEM1, FAS1, FAS2, OAR1, TES1